SMC3: pathway-derived functional interactions
Reactome functional interaction network. Organism: Homo sapiens.

- SMC3 acts on [expression control, same complex, shared input] AURKB, DYNC1H1, SPDL1.
- SMC3 acts on [expression control] ABL1, BATF, BCL2, BCLAF1, CCDC124, CCNK, DDX11, FBXW7, KAT5, KLHL22, MAPK1, MYC, NEK6, NOP53, PHF19, PLK2, SDE2, SEPTIN5, TLK1, TOP3B, TP63, TUBGCP2.
- SMC3 acts on and is acted on by [activation, catalysis, same complex, shared input] H2AX.
- SMC3 acts on and is acted on by [catalysis, same complex, same reaction, shared input] H4C1.
- SMC3 acts on and is acted on by [catalysis, same complex, shared input] H3-4, RAD21, REC8, SMC1A, SMC1B, STAG1, STAG2, STAG3, SYCP2, SYCP3.
- SMC3 is acted on by [activation, catalysis, same complex, shared input] BRCA1.
- SMC3 is acted on by [activation] ATM, MDC1, MRE11, NBN, RAD50, RNF8, TP53BP1.
- SMC3 is acted on by [catalysis, same complex, shared input] ATR, PLK1.
- SMC3 is acted on by [catalysis] CCNB1, CCNB2, CDK1, EID3, ESCO1, ESCO2, ESPL1, NSMCE1, NSMCE2, NSMCE3, NSMCE4A, SMC5, SMC6.
- SMC3 is functionally linked, without direction, to [same complex, same reaction, shared input] ESR1.
- SMC3 is functionally linked, without direction, to [same complex, shared input] ACD, AHCTF1, B9D2, BIRC5, BUB1, BUB1B, BUB3, CDC20, CDCA5, CDCA8, CENPA, CENPC, CENPE, CENPF, CENPH, CENPI, CENPK, CENPL, CENPM, CENPN, CENPO, CENPP, CENPQ, CENPS, CENPT, CENPU, CKAP5, CLASP1, CLASP2, CLIP1, DIDO1, DSN1, DYNC1I1, DYNC1I2, DYNC1LI1, DYNC1LI2, DYNLL1, DYNLL2, ERCC6L, FKBP6, FOSB, HSPA2, INCENP, ITGB3BP, JUND, KIF18A, KIF2A, KIF2B, KIF2C, KNL1, KNTC1, LMNA, LMNB1, MAD1L1, MAD2L1, MAPRE1, MAU2, MIS12, NDC80, NDE1, NDEL1, NIPBL, NSL1, NUDC, NUF2, NUP107, NUP133, NUP160, NUP37, NUP43, NUP85, NUP98, PAFAH1B1, PDS5A, PDS5B, PMF1, POT1, PPP1CC, RANBP2, RANGAP1, RCC2, RPS27, SEC13, SEH1L, SGO1, SGO2, SKA1, SKA2, SPC24, SPC25, SUN1, SUN2, SYCE1, SYCE2, SYCE3, SYCP1, SYNE1, SYNE2, TAOK1, TERF1, TERF2, TERF2IP, TEX12, TINF2, UBE2I, WAPL, XPO1, ZW10, ZWILCH, ZWINT.
- SMC3 is functionally linked, without direction, to [same reaction] EP300, H2AC6, H3-3A, H3C1, H3C15, NCOA3.
- SMC3 is functionally linked, without direction, to [shared input] SUMO1.